Role of aryl hydrocarbnon receptor (AHR) signalling on CD4+ T cells
The aryl hydrocarbon receptor: a molecular pathway for the environmental control of the immune response. Francisco J. Quintana. Immunology. 2013 Mar;138(3):183-189. PMC3573271, F1

Role of aryl hydrocarbnon receptor (AHR) signalling on CD4+ T cells. AHR signaling in FoxP3+regulatory T (Treg) cells triggers the demethylation of Foxp3 and transactivates its promoter. AHR signalling also interferes with the activation of signal transducer and activator of transcription 1 (STAT‐1), which mediates the inhibitory effects of interferon‐γ (IFN‐γ) on Foxp3+ Treg cells. Finally, AHR activation up‐regulates the expression of CD39 and of Aiolos, which then inhibits interleukin‐2 (IL‐2) production. AHR signalling in IL‐10+ type 1 regulatory (Tr1) cells triggers the expression of IL‐10 and the Tr1 autocrine growth factor IL‐21. In addition, AHR activation also up‐regulates granzyme B expression. AHR signalling in T helper type 17 (Th17) cells promotes the expression of IL‐21 and IL‐22, and it also limits the activation of STAT‐1 and STAT‐5, which mediate the inhibitory effects of IFNγ and IL‐2 on Th17 cell differentiation, respectively. Finally, AHR activation inhibits the production of IL‐2 through a mechanism dependent on Aiolos.

Automatic matches of the figure's words to Homo sapiens gene names (unchecked): FOXP3, STAT1, AHR
